# succinylglutamate desuccinylase (Succinylglutamate desuccinylase, astE, UniProt B7UY33)

Organism: Pseudomonas aeruginosa LESB58
EC: 3.5.1.96

## Function
Transforms N(2)-succinylglutamate into succinate and glutamate.

## Reactions catalysed
 N2-succinylglutamate + Water => L-Glutamic acid + Succinic acid